Organism: Diaporthe amygdali CAA958
Core enzymes: TC (PbcA), PPPS

Genes, in cluster order
- J7T55_000349 (XP_052989587.1): transcription factor J7T55_000349
- J7T55_000350 (XP_052989588.1): cytochrome P450 monooxygenase J7T55_000350
- J7T55_000351 (XP_052989589.1): cytochrome P450 monooxygenase J7T55_000351
- orf8 (J7T55_000352; XP_052989590.1): major facilitator superfamily transporter Orf8
- PaGGS4 (J7T55_000353; XP_052989591.1): geranylgeranyl pyrophosphate synthase PaGGS4
- orf9 (J7T55_000354; XP_052989592.1): cytochrome P450 monooxygenase Orf9
- PaDC2 (J7T55_000355; XP_052989593.1): terpene synthase PaDC2
- orf10 (J7T55_000356; XP_052989594.1): cytochrome P450 monooxygenase Orf10

References: PMID 18391465, doi:10.1271/bbb.70790

The cluster makes (+)-copalyl diphosphate (FunBGCs FBGC00432).